Complex: HCN1 channel complex
Organism: Mus musculus
Complex Portal accession: CPX-260
Also called: K+/Na+ hyperpolarization-activated cyclic nucleotide-gated channel 1 complex; Potassium/sodium hyperpolarization-activated cyclic nucleotide-gated channel 1 complex
Assembly: Homotetramer

Hyperpolarization-activated cyclic nucleotide-gated (HCN) ion channel that is dually activated by hyperpolarization and binding of cAMP to their cyclic nucleotide binding domain (CNBD) thereby releasing the tonic inhibition exerted by the cytoplasmic CNBD on the channel pore. Contrary to other HCN channels, HCN1 CNBD tetramerises at basal cAMP concentrations and therefore only exhibits a moderate response to cAMP binding. Located presynaptically. Exhibits weak selectivity for potassium over sodium ions and contributes to the native pacemaker currents in heart (If) and in neurons (Ih). Contrary to other ion-gated channels, HCN channels do not require an accessory unit but depolarisation activity is affected by optional accessory proteins such as TRIP8b (Pex5l, Q8C437) or lipids such as phosphatidylinositol-4,5-biphosphate.

Properties: Each Hcn1 subunit contains a transmembrane domain (TMD), similar to other voltage-gated K+ channels, and a C-terminal cyclic nucleotide binding domain (CNBD). Tetramerisation and cAMP binding is both facilitated through the C-terminal linker (between the last TMD and the CNBD) and the CNBD itself.

Gene Ontology: potassium ion import across plasma membrane (GO:1990573); sodium ion import across plasma membrane (GO:0098719); regulation of heart rate by cardiac conduction (GO:0086091); cellular response to cAMP (GO:0071320); regulation of membrane depolarization (GO:0003254); voltage-gated sodium channel activity (GO:0005248); inward rectifier potassium channel activity (GO:0005242); negative regulation of synaptic transmission, glutamatergic (GO:0051967); intracellular cAMP activated cation channel activity (GO:0005222); regulation of SA node cell action potential (GO:0098907); regulation of cation channel activity (GO:2001257); HCN channel complex (GO:0098855)

Components:
3',5'-cyclic AMP (CHEBI:17489), 4 copies
Hcn1 (Potassium/sodium hyperpolarization-activated cyclic nucleotide-gated channel 1, UniProt O88704), 4 copies

Ligands: Sodium ion (Na+, CHEBI:29101); Potassium ion (K+, CHEBI:29103)
PDB structures: 3u0z
Evidence: physical interaction evidence used in manual assertion (ECO:0000353); intact:EBI-8767070
References: PMID 19181406, PMID 22006928, PMID 11331358, PMID 21358644, PMID 25580535, PMID 19555650, PMID 17178405